C1QB
Organism: Homo sapiens
Protein name: Complement C1q subcomponent subunit B

Receptors in cell-cell communication lists:
- LRP1 (Prolow-density lipoprotein receptor-related protein 1): listed by Baccin 2019 (via LIANA), CellTalkDB, ConnectomeDB2025, EMBRACE (via LIANA), LIANA consensus, LRdb, NicheNet v2, OmniPath ligrecextra, Ramilowski 2015, connectomeDB2020, iTALK; secreted ligand; literature supported; PMID 11560994
- CD33 (Myeloid cell surface antigen CD33): listed by ConnectomeDB2025, LIANA consensus, NicheNet v2, connectomeDB2020; secreted ligand; PMID 28325905
- C1QBP (Complement component 1 Q subcomponent-binding protein, mitochondrial): listed by CellTalkDB, LIANA consensus; PMID 31744753
- ADCY5 (Adenylate cyclase type 5): listed by ConnectomeDB2025; PMID 32894219
- ADGRB1 (Adhesion G protein-coupled receptor B1): listed by ConnectomeDB2025; PMID 32894219
- CD44 (CD44 antigen): listed by ConnectomeDB2025; PMID 32894219
- GPR62 (G protein-coupled receptor 62): listed by ConnectomeDB2025; PMID 32894219
- LAIR1 (Leukocyte-associated immunoglobulin-like receptor 1): listed by ConnectomeDB2025; PMID 28325905
- MET (Hepatocyte growth factor receptor): listed by ConnectomeDB2025; PMID 32894219